Serine-Glyoxylate Cycle in Methanococcus maripaludis
Subsystem of Richards2016 - Genome-scale metabolic reconstruction of Methanococcus maripaludis (iMR539) (BioModels BIOMD0000001099), a genome-scale metabolic model of Methanococcus maripaludis. It holds 1 reaction.

1. L-Alanine:glyoxylate aminotransferase (rxn00272[c0]), EC 2.6.1.44
   L-Alanine + Glyoxalate <=> Glycine + Pyruvate  (cytosol)